Pathway figure: Cardiac Metabolism in Heart Failure - Implications beyond ATP production
Paper: Cardiac Metabolism in Heart Failure - Implications beyond ATP production. Torsten Doenst, et al. Circ Res. ;113(6):709-724. PMC3896379, F2

Caption: Bold lines indicate pathways reported to be activated. Thin lines represent pathways reported decreased. The question marks imply unknown changes or inconsistent observations. IMS: mitochondrial intermembrane space; GLUT: glucose transporter; FAT: fatty acid transporter. (A) Fatty acid oxidation is impaired in cardiac hypertrophy and failure leading to reduced ATP production. (B) HBP: hexosamine biosynthetic pathway; PPP: pentose phosphate pathway; TG: triglyceride. Most evidence suggests that glucose oxidation is unchanged in compensated hypertrophy and decreased in HF, but discrepancies exist. In contrast, several non-ATP-generating pathways of glucose metabolism (HBP, PPP, anaplerosis) are induced. (C) Increased generation of mitochondrial ROS (perhaps due to changes in the electron transport chain) causes direct mitochondrial damage, which may further increase mitochondrial ROS production to create a vicious cycle. Mitochondrial damage results in ATP deficiency. Mitochondrial ROS may also cause oxidative damage to other cellular components and may contribute to adverse structural remodeling. (Illustration Credit: Ben Smith)
